EBF1: innate immunity interactions
Curated in InnateDB. Organism: Homo sapiens.

EBF1 directly interacts with CD79A promoter (direct interaction; EBF1 DNA, CD79A DNA). electrophoretic mobility shift assay, PMID 11994467
EBF1 physically associates with CD79A promoter (physical association; EBF1 DNA, CD79A DNA). electrophoretic mobility supershift assay, B cell, leukemia cell line, PMID 11994467
EBF1 physically associates with VPREB1 promoter (physical association; EBF1 DNA, VPREB1 DNA). chromatin immunoprecipitation assay, B cell, leukemia cell line, PMID 11994467
IKZF1 physically associates with EBF1 promoter (physical association; IKZF1 DNA, EBF1 DNA). chromatin immunoprecipitation assay, epithelial cell of lung, lung adenocarcinoma cell line, PMID 24522918